# Proline utilization: putB, putC, putP (SMP0540557)

Organism: Bacillus subtilis (strain 168)
Category: Metabolite Pathway / Signaling

## Summary
The regulation of the putBCP operon. The operon is activated by both the presence of proline and putR (Proline-responsive transcriptional activator). Therefore, the operon is inhibited by the absence of proline. The operon can also be inhibited by high concentration of proline due to the cell protecting itself from high osmolarity. Proline is brought into the cell by the putP (High-affinity proline transporter) and opuE (Osmoregulated proline transporter) transporters. When proline is present in the cell, putR binds to the promoter which is essential for the transcription of the operon. When proline is absent or in high concentration, putR releases the promoter inhibiting the transcription of the operon. There are three products of this operon: putB (Proline dehydrogenase 2), putC (1-pyrroline-5-carboxylate dehydrogenase 2) and putP. PutP is a transporter used in proline transportation into the cell. PutB and putC are enzymes used to turn proline into glutamate. PutB turns proline into 1-pyrroline-5-carboxylate. 1-pyrroline-5-carboxylate spontaneously changes to L-glutamate 5-semialdehyde with the addition of water. The reverse also occurs spontaneously with the removal of water. PutC turns L-glutamate 5-semialdehyde to glutamate.

## Genes in the diagram
putR, putP, opuE, putB, putC

## Compounds and other labels in the diagram
Hydrogen Ion; Hydroquinone; L-Glutamic acid; L-Proline; NAD; NADH; Promoter; quinol; Quinone; terminator; Water

## References
PMID 22139509, PMID 24348917, PMID 21840319